Relations of Homo sapiens AGPS in HumanCyc, through Pathway Commons
Pathway Commons derived these pairs by rule from the database's reactions. Any PMIDs belong to those reactions, and may not test the pair.

AGPS catalyses a step that precedes the step catalysed by ACSBG1 [PMID 8186247]; ACSBG2 [PMID 8186247]; ACSL1 [PMID 8186247, 10548543]; ACSL3 [PMID 8186247]; SLC27A2 [PMID 8186247, 9536089, 10198260, 10215861, 11237722].